Pathway figure: Targeted EGFR Nanotherapy in Non-Small Cell Lung Cancer
Paper: Targeted EGFR Nanotherapy in Non-Small Cell Lung Cancer. Andreea Crintea, et al. J Funct Biomater. 2023 Sep;14(9):466. PMC10532491, F3
Candidate Homo sapiens genes, from OCR of the figure and alias matching: EGF, STAT3, EGFR, STAT1, TAM, AREG

Caption: EGF signaling pathway and the tumor microenvironment (modified after []). Abbreviations: EGF, epidermal growth factor; EGFR, epidermal growth factor receptor, JAK, Janus kinase; STAT3, signal transducer and activator of transcription 3; STAT 1, signal transducer and activator of transcription 1; IL-6, interleukin 6; IL-10, interleukin 10; VEGF, vascular endothelial growth factor; HLA-1, human leukocyte antigen 1; APM, antigen processing machinery; PD-L1, programmed death-1 ligand 1; CSF-1, colony-stimulating factor 1; TAM, Tyro3, AXL, MerTK; CD8+, cluster of differentiation 8; Treg, regulatory T cells; AREG, amphiregulin.
